MNXR187895: reaction in the MetaNetX namespace

Reaction: H(+) (MNXM1) [side 1] + ADP (MNXM40333) [side 1] + Bacitracin (MNXM93202) [side 2] + phosphate (MNXM9) [side 1] = ATP (MNXM3) [side 1] + Bacitracin (MNXM93202) [side 1] + H2O (WATER) [side 1]
Mass and charge balanced. Transport between compartments.
Compounds:
- H(+) (MNXM1; mnx:PROTON), H, charge 1, SMILES [H+]
- ADP (MNXM40333; chebi:456216), C10H12N5O10P2, charge -3, SMILES NC1=NC=NC2=C1N=CN2[C@@H]1O[C@H](COP(=O)([O-])OP(=O)([O-])[O-])[C@@H](O)[C@H]1O
- Bacitracin (MNXM93202; seedM:cpd11930)
- phosphate (MNXM9; chebi:43474), HO4P, charge -2, SMILES [H]OP(=O)([O-])[O-]
- ATP (MNXM3; chebi:30616), C10H12N5O13P3, charge -4, SMILES NC1=NC=NC2=C1N=CN2[C@@H]1O[C@H](COP(=O)([O-])OP(=O)([O-])OP(=O)([O-])[O-])[C@@H](O)[C@H]1O
- H2O (WATER; mnx:WATER), H2O, charge 0, SMILES [H]O[H]

The same reaction in each source database:
- ModelSEED rxn48267: H2O [inside] + ATP [inside] + Bacitracin [inside] = ADP [inside] + Phosphate [inside] + H+ [inside] + Bacitracin [outside]
